Curated chemical-gene interactions, Comparative Toxicogenomics Database
Organism: Mus musculus

Interactions in context:
- the compound analog inhibits the reaction [EGF protein promotes the reaction [STAT3 protein binds to EGFR protein]] (PMID 26088127)
- the compound analog inhibits the reaction [EGF protein results in increased phosphorylation of STAT3 protein] (PMID 26088127)
- the compound analog results in decreased phosphorylation of and results in decreased activity of STAT3 protein (PMID 26088127)
- the compound results in decreased phosphorylation of and results in decreased activity of STAT3 protein (PMID 26088127)

Effects on cell and tissue processes:
- the compound analog results in increased positive regulation of cell death, in NIH 3T3 Cells, Cell Line, Transformed (PMID 26088127)

Compound: BP-1-102 (MeSH C000595192)
